Organism: Rattus norvegicus
Source: PhosphoSitePlus regulatory sites

Modified sites with a known effect (1):
- S261 phosphorylation: AALARVSsVKLISKA | domain 7tm_1 | function: molecular association, regulation; phosphorylation | process: signaling pathway regulation | protein binding: G-alpha(q) (induced) | note: induces PKD1 and ERK1 phosphorylation, induces MAPK signaling | PMID 35104164

Protein: Oxtr (oxytocin receptor)
Protein type: GPCR, family 1; Membrane protein, integral; Membrane protein, multi-pass; Receptor, GPCR
UniProt: P70536
